Influence factors of CYPs and HSD17B in PH
Decoding the enigmatic estrogen paradox in pulmonary hypertension: delving into estrogen metabolites and metabolic enzymes. Qiang You, et al. Cell Mol Biol Lett. 2024;29(NA). PMC11653592, F5

The influence factors of CYPs and HSD17B in PH. A The influence factors of CYPs in pulmonary hypertension. In patients with PH or animal models, the expression of HIF-2α is increased, and the upregulation of p53 may promote the expression of CYP1B1 and increase the level of 16-OHE. The increased levels of IL-1β and IL-6 may inhibit the activity of CYP3A4 and decrease the level of 2-OHE. The activation of Wnt/β-catenin signaling pathway may promote the expression of CYP1A and increase the level of 2-OHE. The expression of PDE4B is increased leads to decreased levels of cAMP and cGMP, but the content of CYP3A is not clear. The increased expression of CYP2C29 and EET increases the expression of COX-2 through a cAMP-dependent pathway, thereby promoting endothelial cell proliferation and angiogenesis. The increased expression of CYP1B1 may promote the proliferation of PASMCs by increasing the levels of 16α-OHE and cyclin D1, promoting the expression of Nox1, stimulating the irreversible oxidation of protein tyrosine phosphatase, and reducing the activity of nuclear factor Nrf2 and the expression of its antioxidant genes. B The influence factors of HSD17B in PH. Under PH, OSoxidative stress activates the NF-κB channel and promotes of TNF, IL-6, and IL-1 by helper T cell type 1 45, which will upregulate HSD17B1. In addition, in PH, the upregulation of HSD17B1 and the increase of HSD17B1 will increase the production of E2 and decrease the production of E1. Due to TNF, ATRA, and DHT, HSD17B2 increases, resulting in increased E1 production and decreased E2 production. HIF-2α, hypoxia-inducible factor-2alpha; CYP, cytochrome P450; 2-OHE, 2-hydroxyestradiol; PH, pulmonary artery hypertension; OS, oxidative stress; IL, interleukin; PDE4B, phosphodiesterase 4B; cAMP, cyclic adenosine monophosphate; cGMP, cyclic guanosine 3′:5′-monophosphate; EET, endoscopic eradication therapy; MAP, mitogen-activated protein; COX-2, cyclooxygenase-2; Nox1, nicotinamide adenine dinucleotide phosphate oxidase1; Nrf2, nuclear factor E2-related factor 2; NF-κB, nuclear factor-kappa B; HSD17B, 17β-hydroxysteroid dehydrogenase; TNF, tumor necrosis factor; IGF, insulin-like growth factor

Possible Homo sapiens genes, matched automatically to the figure's text: PDE4B, CYP1B1, NOX1, CCND1, AHR, COPD, MT-CO2, TNF, IGF2, IGF1, HSD17B1, MIR210, HSD17B2
